(L-2,3-diaminopropanoatel)adenylate (cpd46339) in ModelSEED biochemistry

formula C13H20N7O8P, charge 0, mass 434.325; SMILES Nc1ncnc2c1ncn2[C@@H]1O[C@H](COP(=O)([O-])OC(=O)[C@@H](N)C[NH3+])[C@@H](O)[C@H]1O; InChIKey RFSHDQKENCJCFS-MACXSXHHSA-N

Synonyms: L-2,3-diaminopropanoate-AMP; L-2,3-diaminopropanoate-adenylate

MetaCyc CPD-25890

Consumed in:
- (L-2,3-diaminopropanoatel)adenylate + a [SulM L-2,3-diaminopropanoate-carrier protein domain] <=> AMP + H+ + a L-2,3-diaminopropanoyl-[SulM L-2,3-diaminopropanoate-carrier protein domain] (rxn57962)
- PPi + (L-2,3-diaminopropanoatel)adenylate => ATP + H+ + L-2,3-Diaminopropionate (rxn58767)